Simplified overview of selected aspects of yeast lipid metabolism
Lipids and cell death in yeast. Tobias Eisenberg, et al. FEMS Yeast Res. 2014 Feb;14(1):179-197. PMC4255311, F1

Simplified overview of selected aspects of yeast lipid metabolism. Pathways and metabolites of the basic lipid homeostasis that are relevant to cell death have been depicted, including the synthesis of sphingolipids, phospholipids, and neutral lipids. The central metabolite phosphatidic acid (PA), which originates from glycerol-3-phosphate and free fatty acids (FFA), activated by condensation with coenzyme A (CoA), is used to synthesize diacylglycerol (DAG) and subsequently triacylglycerol (TAG), neutral lipids that can be stored in lipid droplets together with sterol esters (SE) generated from sterols (e.g. ergosterol). PA also serves as precursor for the generation of phospholipids via the cytidine diphosphate-diacylglycerol (CDP-DAG) pathway, leading to the formation of phosphatidylserine (PS), phosphatidylethanolamine (PE), phosphatidylcholine (PC), phosphatidylinositol (PI), or cardiolipin. Cardiolipin is synthesized via phosphatidylglycerophosphate (PGP), which is dephosphorylated to generate phosphatidylglycerol (PG). Alternatively, the Kennedy pathway can supply PE and PC from DAG. The first step of sphingolipid synthesis requires acyl-CoA (mostly palmitoyl-CoA), leading to the long-chain sphingoid bases (LCB), which are used to build ceramides. In the following, PI is utilized to generate complex sphingolipids from ceramides. Note that for reasons of simplicity, cofactors such as ATP and NADH have been omitted.
